Amides
Rattus norvegicus, Comparative Toxicogenomics Database, MeSH D000577

Amides analog binds to protein:
- Tspo (PMID 16495062)
